Pregnenolone
Bos taurus, Comparative Toxicogenomics Database, MeSH D011284

Interactions in context:
- Pregnenolone inhibits the reaction [Oxytocin results in increased expression of PTGS2 mRNA] (PMID 19748597)
